Organism: Halorubrum lacusprofundi (strain ATCC 49239 / DSM 5036 / JCM 8891 / ACAM 34)

Member: Diphthine synthase, gene dphB (Hlac_0892), UniProt B9LV13, EC 2.1.1.98
  2-[(3S)-amino-3-carboxypropyl]-L-histidyl-[translation elongation factor 2] + 3 S-adenosyl-L-methionine = diphthine-[translation elongation factor 2] + 3 S-adenosyl-L-homocysteine + 3 H(+) [RHEA:36415]
  Evidence for the pathway: by sequence model

Pathway: peptidyl-diphthamide biosynthesis (protein modification) in Halorubrum lacusprofundi (strain ATCC 49239 / DSM 5036 / JCM 8891 / ACAM 34).
